CD53 antigen
KEGG ortholog K06489
Symbol: CD53, MOX44, TSPAN25

Functional classification
* KEGG Orthology (KO) > Brite Hierarchies > Protein families: signaling and cellular processes > Exosome
* KEGG Orthology (KO) > Brite Hierarchies > Protein families: signaling and cellular processes > CD molecules
* Exosome > Exosomal proteins > Exosomal proteins of haemopoietic cells  (B-cell, T-cell, DC-cell, reticulocyte, and mast cell)
* CD molecules > Proteins

Genes in model organisms
* Homo sapiens (human): CD53
* Mus musculus (house mouse): Cd53
* Rattus norvegicus (rat): Cd53
* Danio rerio (zebrafish): zgc:64051

References
* Angelisova P et al. The human leucocyte surface antigen CD53 is a protein structurally similar to the CD37 and MRC OX-44 antigens. Immunogenetics 32:281-5 (1990) PMID:1700763
* Yunta M and Lazo PA. Apoptosis protection and survival signal by the CD53 tetraspanin antigen. Oncogene 22:1219-24 (2003) doi:10.1038/sj.onc.1206183
